Left side:
- 1,2,3-trioctanoylglycerol [trioctanoin]: CHEBI:76978; formula C27H50O6, charge 0; SMILES CCCCCCCC(=O)OCC(COC(=O)CCCCCCC)OC(=O)CCCCCCC
- H2O [water]: CHEBI:15377; formula H2O, charge 0; SMILES O
Right side:
- 2,3-dioctanoyl-sn-glycerol: CHEBI:76982; formula C19H36O5, charge 0; SMILES CCCCCCCC(=O)OC[C@@H](CO)OC(=O)CCCCCCC
- octanoate: CHEBI:25646; formula C8H15O2, charge -1; SMILES CCCCCCCC(=O)[O-]
- H(+) [hydron]: CHEBI:15378; formula H, charge 1; SMILES [H+]
Reaction SMILES (left to right): CCCCCCCC(=O)OCC(COC(=O)CCCCCCC)OC(=O)CCCCCCC.[H]O[H]>>[H][C@@](CO)(COC(=O)CCCCCCC)OC(=O)CCCCCCC.CCCCCCCC(=O)[O-].[H+]
Status: approved, chemically balanced.

Literature: PMID:8448074, PMID:11029590, PMID:7078358

These participants make up RHEA:40055: 1,2,3-trioctanoylglycerol + H2O = 2,3-dioctanoyl-sn-glycerol + octanoate + H(+)
Gene Ontology function: GO:0004806 triacylglycerol lipase activity
Specific form of: a triacyl-sn-glycerol + H2O = a 2,3-diacyl-sn-glycerol + a fatty acid + H(+) (RHEA:38499); 1,2,3-trioctanoylglycerol + H2O = dioctanoylglycerol + octanoate + H(+) (RHEA:47864)
